Organism: Homo sapiens

Complexes listed under this subunit:
FKBP1B, [this subunit] [PDB, hu.MAP2; PDB:4c02]
BMPR1B, BMPR1A, [this subunit], AMHR2 [Guide2Pharma]
FKBP1A, [this subunit] [PDB; PDB:6i1s, PDB:3h9r, PDB:8pod]
TGFBR1, [this subunit] [Cellinker, ICELLNET; PMID 29376829]
activin receptor complex: [this subunit], ACVR1C [Compleat; PMID 8242742, 15531507]
[this subunit] x2 [PDB; PDB:8r7g, PDB:5s7n, PDB:5oy6, PDB:3mtf, PDB:5s89, PDB:5s7y, PDB:6szm, PDB:7a21]
MIS_receptor_3: [this subunit], AMHR2 [CellChatDB, CellPhoneDB, Cellinker, ICELLNET, KEGG-MEDICUS; PMID 32333774]
ACVR_1A2A_receptor: ACVR2A, [this subunit] [CellChatDB, CellPhoneDB, Cellinker, ICELLNET, KEGG-MEDICUS; PMID 27481709]
[this subunit]/BMPR2: [this subunit], BMPR2 [CellChatDB, CellPhoneDB, Cellinker, ICELLNET, KEGG-MEDICUS, SIGNOR, hu.MAP3; PMID 27481709]

Subunit: ACVR1